Mammalian cardiolipin remodeling
Disorders of phospholipid metabolism: an emerging class of mitochondrial disease due to defects in nuclear genes. Ya-Wen Lu, et al. Front Genet. 2015;6:3. PMC4315098, F2

Mammalian cardiolipin remodeling. CL that is synthesized by CLS on the matrix-facing leaflet of the IMM can by remodeled by three different pathways. While no single enzyme has been demonstrated to be required to initiate CL remodeling in mammals, several phospholipases of the iPLA2 family have been demonstrated to have a role in the process. Additionally, the submitochondrial localization of the phospholipases and the mechanisms by which CL gains access to these enzymes are unknown. After a fatty acyl chain is hydrolyzed from CL, generating MLCL, MLCL can be acylated back to CL by acyltransferases or transacylases. MLCLAT1 on the matrix-leaflet of the IMM, TAZ on the IMS-facing leaflets of the OMM and IMM, and ALCAT1 on the ER MAM all have the capacity to re-acylate MLCL. The acyltransferases, ALCAT1 and MLCLAT1, use acyl-CoAs as an acyl chain donor to acylate MLCL. In contrast, the transacylase TAZ uses acyl chains donated from other phospholipids. The activity of TAZ is required to establish the steady state physiological CL molecular form. In contrast, the CL formed by ALCAT1 is more sensitive to oxidative damage and associated with pathologic states. Dashed arrows describe uncharacterized steps and pathways. In the phospholipid key, unremodeled CL corresponds to the newly synthesized CL that enters the pathway at the point of CLS (black head group). CL can undergo either physiologically relevant CL remodeling (green head group) or pathological remodeling (red head group).
